Relations of Homo sapiens CYP4A22-AS1 in Comparative Toxicogenomics Database, through Pathway Commons

CYP4A22-AS1 is affected by aristolochic acid A [PMID 33212167]; propofol [PMID 35238236].